# Gpd1, glycerol-3-phosphate dehydrogenase 1 (soluble) (Rattus norvegicus)

Lipid-related gene in the LIPID MAPS Proteome Database (LMP012680). Gene ID 60666. UniProt O35077.

Synonyms: GPDH; Gpd3;
Alternate names: glycerol-3-phosphate dehydrogenase [NAD(+)], cytoplasmic; GPD-C; GPDH-C; glycerol 3-phosphate dehydrogenase; glycerol-3-phosphate dehydrogenase [NAD+], cytoplasmic;
Map Location: chromosome:7
EC Number: 1.1.1.8;
Summary: a mitochondrial glycerol 3-phosphate dehydrogenase active in testis [RGD, Feb 2006]
Catalytic Activity: sn-glycerol 3-phosphate + NAD(+) = glycerone phosphate + NADH.
Similarity: Belongs to the NAD-dependent glycerol-3-phosphate dehydrogenase family
Subcellular Location: Cytoplasm.
Subunit: Homodimer
KEGG pathways: Glycerophospholipid metabolism
Reactome pathways: Fatty acid, triacylglycerol, and ketone body metabolism; Glycerophospholipid biosynthesis; Metabolism; Metabolism of lipids and lipoproteins; Phospholipid metabolism; Synthesis of PA; Triglyceride Biosynthesis
GO function: glycerol-3-phosphate dehydrogenase activity (IDA); glycerol-3-phosphate dehydrogenase [NAD+] activity (IDA); NAD binding (IDA)
GO process: carbohydrate metabolic process (IDA); cellular response to cAMP (IEA); cellular response to tumor necrosis factor (IEA); gluconeogenesis (IEA); glycerol-3-phosphate catabolic process (IEA); glycerol-3-phosphate metabolic process (IDA); glycerolipid metabolic process (IDA); glycerophosphate shuttle (IEA); NADH metabolic process (IDA); NADH oxidation (IDA); positive regulation of glycolytic process (IEA)
GO component: cytosol (IDA); extracellular vesicular exosome (IEA); glycerol-3-phosphate dehydrogenase complex (IEA); mitochondrion (IEA)
Domains: 6-phosphogluconate dehydrogenase, C-terminal-like; Dehydrogenase, multihelical; Glycerol-3-phosphate dehydrogenase, NAD-dependent; Glycerol-3-phosphate dehydrogenase, NAD-dependent, C-terminal; Glycerol-3-phosphate dehydrogenase, NAD-dependent, N-terminal; Glycerol-3-phosphate dehydrogenase, NAD-dependent, eukaryotic; NAD(P)-binding domain